2,2'-dihydroxyadonixanthin (cpd33406) in ModelSEED biochemistry

formula C40H54O5, charge 0, mass 614.864; SMILES CC1=C(/C=C/C(C)=C/C=C/C(C)=C/C=C/C=C(C)/C=C/C=C(C)/C=C/C2=C(C)C(=O)C(O)[C@H](O)C2(C)C)C(C)(C)[C@@H](O)C(O)C1; InChIKey XJWXMPXLYUAWJI-YMLYSDQZSA-N

Synonyms: 2,3,2',3'-tetrahydroxy-beta,beta-caroten-4-one

MetaCyc CPD-17663

Formed in:
- NADH + O2 + H+ + 2-hydroxyadonixanthin => H2O + NAD + 2,2'-dihydroxyadonixanthin (rxn40656)
- 2 NADH + 2 O2 + 2 H+ + Adonixanthin => 2 H2O + 2 NAD + 2,2'-dihydroxyadonixanthin (rxn44502)